Reaction: L-proline (MNXM114) [side 1] + 2 Na(+) (MNXM27) [side 1] = L-proline (MNXM114) [side 2] + 2 Na(+) (MNXM27) [side 2]
Mass and charge balanced. Transport between compartments.
Compounds:
- L-proline (MNXM114; chebi:60039), C5H9NO2, charge 0, SMILES O=C([O-])[C@@H]1CCC[NH2+]1
- Na(+) (MNXM27; chebi:29101), Na, charge 1, SMILES [Na+]

The same reaction in each source database:
- BiGG: 2 Sodium [cytosol] + L-Proline [cytosol] = 2 Sodium [extracellular] + L-Proline [extracellular]
- VMH: 2 Sodium [extracellular] + L-proline [extracellular] => 2 Sodium [cytosol] + L-proline [cytosol]

Names: PROt4 LPAREN 2 RPAREN r

Source identifiers: BiGG PROt4_2_r, VMH PROt4_2_r
MetaNetX MNXR103212
